Curated chemical-gene interactions, Comparative Toxicogenomics Database
Organism: Homo sapiens

The compound results in decreased expression of mRNA:
- S100A4 (PMID 21685359)

The compound results in decreased expression of protein:
- S100A4 (PMID 21685359)

Compound: Anthelmintics (MeSH D000871)
